Nuclear factor erythroid 2-related factor 2 (NRF2) regulates multiple cell death pathways by inhibiting apoptosis
The role of NRF2 in human cancers: Pre-clinical insights paving the way for clinical trials. Yi Pei, et al. J Pharm Anal. 2026 May;16(5). PMC13199830, F5

Nuclear factor erythroid 2-related factor 2 (NRF2) regulates multiple cell death pathways by inhibiting apoptosis. In contrast, NRF2 inhibition by the NRF2 inhibitor IB66 can induce pyroptosis, contributing to breast cancer (BC) suppression. Bcl-2: B-cell lymphoma 2; IB66: a phenylsulfonimide PPARα antagonist; H. pylori: Helicobacter pylori; p62/SQSTM1: sequestosome 1; HO-1:heme oxygenase-1

Candidate Homo sapiens genes, from OCR of the figure and alias matching: GABPA, NFE2L2, BCL2, GTF2H1, SQSTM1, KHDRBS1, NUP62, DCTN4, HMOX1
